A drug

Properties:
  Source: Cephaelis ipecacuanha, Cephaelis acuminata
  Component: Emetine, Cephaeline, Psychotrine, o-Methylpsychotrine, Ipecamine, Hydroipecamine, Emetamine, Protoemetine

Efficacy:
  Emetic

Name of this drug: Ipecac syrup (JP18)
KEGG drug D06826
Also called: Ipecac syrup (TN)

Classification:
  Crude drugs > Dicot plants: asterids > Rubiaceae (madder family)
  Drugs listed in the Japanese Pharmacopoeia > Crude drugs

Comment:
  Rubiaceae (madder family) Cephaelis root
  Major component: Emetine

Cross-references:
  CAS: 8012-96-2
  PubChem: 47208476
